# Aspergillus deoxyribonuclease K1
EC 3.1.22.2
Class: Hydrolases > Acting on ester bonds > Endodeoxyribonucleases producing 3'-phosphomonoesters
Also called: Aspergillus DNase K1

Reaction:
* Endonucleolytic cleavage to nucleoside 3'-phosphates and 3'-phosphooligonucleotide end-products

Comment:
* Preference for single-stranded DNA.

History:
* EC 3.1.22.2 created 1978, modified 1981

References:
* Kato M and Ikeda Y. On the deoxyribonucleases, K1 and K2, isolated from mycelia of Aspergillus oryzae. I. Isolation and purification of DNases K1 and K2. J Biochem (Tokyo) 64:321-8 (1968) PMID:4303413
* Shishido K et al. Isolation of thymidylic acid-rich fragments from double-stranded deoxyribonucleic acids. J Biochem (Tokyo) 65:479-481 (1968)
